Pathway figure: Generation process and molecular composition of EVs
Paper: The Application and Challenges of Stem Cell-Derived Extracellular Vesicles in Inhalation Lung Injury. Dandan Ling, et al. Int J Nanomedicine. 2026;21(NA). PMC12998468, F3
Text mining of the figure suggests these Homo sapiens genes: FAS, CD9, CD81, CD82, CD63, MT-TA

Caption: The generation process and molecular composition of EVs. Generation process: Various extracellular components, including proteins and lipids, are internalized to form early endosomes; early endosomes differentiate into late endosomes, forming multivesicular bodies (MVBs); MVBs fuse with microtubules and the cytoskeleton and then fuse with the plasma membrane to form EVs. The remaining MVBs are transported and fuse with lysosomes to degrade their cargo. EVs enter recipient cells through various pathways, including endocytosis, uptake, phagocytosis, and fusion
